A human signalling or metabolic network element (an asterisk marks a variant)

Definition:
ESAM == ESAM -> MAGI1

Steps:
1) ESAM forms a complex with ESAM.
2) ESAM activates MAGI1.

Genes:
* ESAM; endothelial cell adhesion molecule (GeneID 90952)
* MAGI1; membrane associated guanylate kinase, WW and PDZ domain containing 1 (GeneID 9223)

Name of this network: ESAM interactions
KEGG network element N01959, Homo sapiens
Type: Reference

Network maps:
* IgSF CAM signaling (nt06546)

Pathways:
* IGSF CAM signaling (hsa04517)

References:
* Garrido-Urbani S et al. Tight junction dynamics: the role of junctional adhesion molecules (JAMs). Cell Tissue Res 355:701-15 (2014) doi:10.1007/s00441-014-1820-1
* Weber C et al. The role of junctional adhesion molecules in vascular inflammation. Nat Rev Immunol 7:467-77 (2007) doi:10.1038/nri2096
* Wibbe N and Ebnet K. Cell Adhesion at the Tight Junctions: New Aspects and New Functions. Cells 12:cells12232701 (2023) doi:10.3390/cells12232701
